Interleukin-1B enhances cell migration through AP-1 and NFKB pathway dependent FGF2 expression in human corneal endothelial cells
Interleukin-1β enhances cell migration through AP-1 and NF-κB pathway dependent FGF2 expression in human corneal endothelial cells. Jeong Goo Lee, et al. Biol Cell. ;105(4):175-189. PMC3618530, F8

Schematic presentation of the pathway for interleukin-1β (IL-1β) induced human corneal endothelial cell (CEC) migration that is mediated by fibroblast growth factor-2 (FGF2) expression dependent on parallel activator protein-1 (AP-1) and nuclear factor -κB (NF-κB) activation. Binding of IL-1β to interleukin 1 receptor 1 results in assembly of the canonical signaling components, including interleukin receptor-associated kinase (IRAK) 1/4 and tumor necrosis factor receptor associated factor (TRAF) 6, that in turn activates PI 3-kinase. This leads to parallel activation of NF-κB and AP-1 resulting in FGF2 expression and enhanced human CEC migration.

Candidate Homo sapiens genes, from OCR of the figure and alias matching: IL1B, IL1R1, TRAF6
